Amyloid-beta protein 42 oligomeric complex
Organism: Rattus norvegicus
Complex Portal accession: CPX-1183
Also called: beta-amyloid protein 42 complex; beta-amyloid-42 complex; beta amyloid protein 42 complex; amyloid-beta-42 complex; amyloid beta protein 42 complex; amyloid-beta protein 42 heterooligomer; amyloid-beta-42 heterooligomer; amyloid beta protein 42 heterooligomer; beta-amyloid-42 heterooligomer; beta amyloid protein 42 heterooligomer; Abeta protein 42 complex; Type 1 amyloid-beta oligomer; ADDL complex; pre-fibrillar amyloid-beta oligomer; prefibrillar amyloid-beta oligomer; Type 2 amyloid-beta oligomer; fibrillar amyloid-beta oligomer; Annular protofibril complex; Amyloid-beta fibrils; beta-amyloid protein 42 heterooligomer
Assembly: Heterooligomer

Protein complex involved in modulation of signaling and synaptic function in the brain, predominantly in the cerebral cortex and hippocampus. This oligomer of protein 42 only has positive neurogenetic effects by activating synaptic protein kinases. May have a role in depressing synaptic activity thus preventing excitotoxicity. Influences synaptic plasticity through various receptors, including NMDAR, mGluR and alpha7 nicotinic acetylcholine receptors (CPX-233). Mediates dendritic spine loss leading to decreased synapse density, inhibition of long-term potentiation (LTP), enhancement of long-term depression (LTD), excessive calcium influx, mitochondrial impairment, endoplasmic reticulum stress and activation of apoptotic processes. May bind plasma membrane lipids affecting their stability and leading to cytotoxicity. May affect metal ion homeostasis by chelating synaptic copper, zinc or iron ions. Mostly found in the extracellular space with a small proportion occurring as membrane-bound species. Dimers (CPX-1110) and oligomers of soluble amyloid-beta peptides are the main pathogenic species linked to Alzheimer's disease. Cellular prion protein (PrPC/PRNP, P13852) binds amyloid-beta oligomers mediating their synaptic dysfunction. Insoluble fibrils and plaques form during the latter stages of the disease. Chaperones, such as alphaB-crystallins or clusterin (P05371), bind to misfolded oligomeric species and form long-lived complexes, thereby preventing both their further growth into fibrils and their dissociation into synaptotoxic dimers. Amyloid-beta peptide may act as transcription factor for its own precursor protein APP and its cleavage enzyme BACE1 (P56819) initiating a positive feedback mechanism that ultimately leads to amyloidogenesis and Alzheimer's disease.

Properties: Many forms of amyloid-beta oligomers exist in a dynamic equilibrium: from low-n amyloid-beta oligomer complexes such as dimers and trimers to high-n amyloid-beta oligomer complexes, such as pre-fibrilar and fibrilar oligomers to inactive fibrils. Pre-fibrilar oligomers form random coils and beta-turns and fibrils and oligomeric fibrils form anti-parallel beta-sheets. The oligomers are inherently thermodynamically more stable than the dimers.

Gene Ontology: regulation of MAPK cascade (GO:0043408); metal ion binding (GO:0046872); amyloid-beta complex (GO:0106003); extracellular space (GO:0005615); plasma membrane (GO:0005886); negative regulation of dendritic spine maintenance (GO:1902951); positive regulation of long term synaptic depression (GO:1900454); negative regulation of long-term synaptic potentiation (GO:1900272); positive regulation of neuron differentiation (GO:0045666)

Components:
1. App processed chain (Amyloid-beta precursor protein, UniProt P08592-PRO_0000000163)

Disease: Alzheimers disease [EFO:0000249]: a progressive, neurodegenerative disease characterized by loss of function and death of nerve cells in several areas of the brain leading to loss of cognitive function such as memory and language, starting in late middle age or in old age. Marked histologically by the degeneration of brain neurons especially in the cerebral cortex and by the presence of neurofibrillary tangles and plaques containing beta-amyloid.
Evidence: biological system reconstruction evidence based on homology evidence used in manual assertion (ECO:0005610)
References: PMID 23106396, PMID 26719327, PMID 26898943, PMID 18568035, PMID 28197076, PMID 21593310, PMID 22820466, PMID 19242475, PMID 18216187, PMID 15190117